tubacin
Rattus norvegicus, Comparative Toxicogenomics Database, MeSH C474316

Tubacin results in increased acetylation of protein:
- Hsp90aa1 (PMID 31778773)

Interactions in context:
- tubacin inhibits the reaction [Dexamethasone inhibits the reaction [Glucose results in increased secretion of INS1 protein]] (PMID 31778773)
- tubacin promotes the reaction [Glucose results in increased secretion of INS1 protein] (PMID 31778773)
- tubacin inhibits the reaction [Dexamethasone results in increased expression of NPY mRNA] (PMID 31778773)
- benzyloxycarbonylleucyl-leucyl-leucine aldehyde inhibits the reaction [tubacin results in decreased expression of and results in increased degradation of NR3C1 mRNA] (PMID 31778773)
- Cycloheximide promotes the reaction [tubacin results in decreased expression of and results in increased degradation of NR3C1 mRNA] (PMID 31778773)
- tubacin inhibits the reaction [Dexamethasone affects the localization of NR3C1 protein] (PMID 31778773)
- tubacin results in decreased expression of and results in increased degradation of NR3C1 mRNA (PMID 31778773)
- tubacin inhibits the reaction [Dexamethasone results in increased expression of SSTR3 mRNA] (PMID 31778773)

Effects on cell and tissue processes:
- tubacin inhibits the reaction [[Dexamethasone affects protein import into nucleus] which results in increased import of NR3C1 protein], in Pancreas, Cell Line, Tumor (PMID 31778773)
